# Dual specificity phosphatase DUPD1 (gene DUPD1, UniProt Q68J44, HMDBP11720, locus 10q22.2); also called Dual specificity phosphatase 27

Organism: Homo sapiens
EC: 3.1.3.16, 3.1.3.48

## Reactions
Protein tyrosine phosphate + Water = protein tyrosine + Phosphate (experimental data)
A phosphoprotein + Water = a protein + Phosphate (experimental data)

## Associated metabolites
Water; Phosphate

## Gene Ontology
Biological process: peptidyl-tyrosine dephosphorylation
Cellular component: cytoplasm
Molecular function: protein tyrosine phosphatase activity; protein tyrosine/serine/threonine phosphatase activity